Pathway figure: Diagram depicting the cholinergic anti-inflammatory reflex pathway: During an infection, an inflammatory response causes a release of cytokines such as Interleukin (IL) 1B, IL 6 and tumour necrosis factor A (TNF A) in the systemic circulation
Paper: The Pathogenesis of Fever-Induced Febrile Seizures and Its Current State. Palesa Mosili, et al. Neurosci Insights. 2020;15:2633105520956973. PMC7649866, F1
Candidate Homo sapiens genes, from OCR of the figure and alias matching: FGFR3, IL1B, IL6, TNF

Caption: A diagram depicting the cholinergic anti-inflammatory reflex pathway: During an infection, an inflammatory response causes a release of cytokines such as Interleukin (IL) 1β, IL 6 and tumour necrosis factor α (TNF α) in the systemic circulation. This leads to the activation of the afferent vagus nerve signalling to the brain. This signalling subsequently results in the activation of the anti-inflammatory efferent vagus nerve cholinergic signalling with the release of neurotransmitter, acetylcholine (ACh). The ACh then inhibits the release of cytokines from the macrophages, decreasing systemic cytokine levels. Adapted from Pavlov, et al., 2012.
